Category: class a rhodopsin peptide melanocortin
Organism: Homo sapiens
Source: GPCRdb, functional category of intercellular communication
Parent category: receptor

Members (5):
- MC1R, MC2R, MC3R, MC4R, MC5R